# ysfE

Organism: Bacillus subtilis 168
Source: DBTBS 4.1

Genes
Genes Synonyms Direction Genome position Function COG ID
ysfE
- 2935967..2936209 COG2764S

Operon evidence: Genome analysis; downstream genes are on the opposite strand
Reference: Wipat A, et al. (1996)

Promoters

No Data

Terminator

Terminator sequence Absolute position Position from stop codon Free energy [kcal/mol] Downstream of
CAAAAGCCCAAAACAATGTCTGTTTTGGGCTTTCTCATGATGTTT
     >>>>>>>>>>     <<<<<<<<<<
2935933..2935957
10..34
-17.6
ysfE
